Reaction: H+ + NADPH + Quinonoid 7,8-dihydropterin <-> NADP+ + Tetrahydropterin (SABIO-RK)

Leishmania major: 6,7-dihydropteridine reductase (EC 1.5.1.34), PTR1 (Q01782). Source: Dissecting the metabolic roles of pteridine reductase 1 in Trypanosoma brucei and Leishmania major (PMID 21239486).
  - NADPH + H+ + Quinonoid 7,8-dihydropterin => NADP+ + Tetrahydropterin; rate law Allosteric feedback inhibition; recombinant; pH 7.4, 25 °C; concentration(unknown compound) 8.5e-08 M, kcat 1.84 s^-1, Km(Quinonoid 7,8-dihydropterin) 1.03e-05 ± 1.5e-06 M, concentration(NADPH) 5e-05 M, concentration(Quinonoid 7,8-dihydropterin) 8e-07 to 0.0001 M, kcat/Km(Quinonoid 7,8-dihydropterin) 1.8e+05 M^-1 s^-1, Ki(Quinonoid 7,8-dihydropterin) 1.22e-06 ± 2.9e-07 M
Trypanosoma brucei: 6,7-dihydropteridine reductase (EC 1.5.1.34), PTR1 (O76290). Source: Dissecting the metabolic roles of pteridine reductase 1 in Trypanosoma brucei and Leishmania major (PMID 21239486).
  - H+ + NADPH + Quinonoid 7,8-dihydropterin => NADP+ + Tetrahydropterin; rate law Allosteric feedback inhibition; recombinant; pH 7.4, 25 °C; concentration(NADPH) 5e-05 M, concentration(unknown compound) 8.5e-08 M, Ki(Quinonoid 7,8-dihydropterin) 3.14e-06 ± 7e-07 M, Km(Quinonoid 7,8-dihydropterin) 3.36e-06 ± 7e-07 M, kcat 0.54 s^-1, kcat/Km(Quinonoid 7,8-dihydropterin) 1.6e+05 M^-1 s^-1, concentration(Quinonoid 7,8-dihydropterin) 8e-07 to 0.0001 M